phosalone
Chrysemys picta, Comparative Toxicogenomics Database, MeSH C003117

Interactions in context:
- phosalone inhibits the reaction [[6-fluorotestosterone co-treated with Norgestrel] binds to and results in increased activity of AR protein] (PMID 33049310)
